Pathway figure: Molecular mechanism of TRIM25-mediated enhancement of IFN induction
Paper: TRIM25 promotes antiviral innate immune response by stabilizing IRF7 and its nuclear translocation. Zhen Wu, et al. mBio. 2026 May;17(5). PMC13170311, F8
Text mining of the figure suggests these Homo sapiens genes: TRIM25, IRF7, SOCS1

Caption: Molecular mechanism of TRIM25-mediated enhancement of IFN induction. Model of the proposed mechanism by which TRIM25 enhances IFNβ and ISG production upon viral infection. Upon RNA virus sensing, TRIM25 is activated and stabilizes IRF7 by promoting K27-linked ubiquitination and inhibiting SOCS1-mediated degradation, subsequently leading to IRF7 phosphorylation and nuclear translocation. This process triggers the IFNβ signaling pathway, further suppressing RNA viral replication
